# mraY (Phospho-N-acetylmuramoyl-pentapeptide-transferase, P0C1R8), Staphylococcus aureus

Lipid metabolism enzyme curated in SwissLipids (SLP:000001815). Curated reactions: 1.

1. 1 di-trans,octa-cis-undecaprenyl phosphate + 1 UDP-N-acetyl-alpha-D-muramoyl-L-alanyl-gamma-D-glutamyl-L-lysyl-D-alanyl-D-alanine => 1 Mur2Ac(oyl-L-Ala-gamma-D-Glu-L-Lys-D-Ala-D-Ala)-diphospho-di-trans,octa-cis-undecaprenol + 1 UMP (RHEA:21921)